Polyphenols
Homo sapiens, Comparative Toxicogenomics Database, MeSH D059808

Polyphenols results in decreased expression of mRNA:
- ABCC1, ARHGAP4, BCR, BRCC3, CD79A, CEBPG, FLT3LG, FTH1, GSTP1, HSPD1, IRF4, MAP2K1, NPM1, PARP1, RAC1, RPL6, STAT1, TCF3, TCF7, TK1, TOP1, TOP2A, XCL1, XRCC1 (PMID 15465739)
- CDH2, PTK2, SNAI2, TWIST1, VIM (PMID 31995279)
- BCL2, CCND1, CDK2, CDK4 (PMID 30529121)
- CYBA, CYBB, NCF1 (PMID 19450372)

Polyphenols results in increased expression of mRNA:
- BSG, CD81, CSF2RB, ETS1, GRN, HCFC1, HOXD3, ICAM1, IL10, IL2RA, IL4, IRAK1, IRF2, ITGA2B, ITGAL, MIF, MLF2, NUP214, PBX2, POU3F2, PRRC2A, SELL, SLC20A1, STAT6, TCF7, TNK2, XCR1, ZNF593 (PMID 15465739)
- BAX, CASP3, CDKN1A (PMID 30529121)
- CDH1 (PMID 31995279)
- CYP1A1 (PMID 17177569)
- TP53 (PMID 26800624)

Polyphenols results in decreased expression of protein:
- BCL2L1, BIRC2, BIRC5, CASP3, CASP8, CASP9 (PMID 24021570)
- ABCC1, STAT1, TOP1 (PMID 15465739)
- APOB, APOE, TNF (PMID 16046716)
- CDH2, SNAI2, VIM (PMID 31995279)
- CYBA, CYBB, NCF1 (PMID 19450372)
- BCL2, NOS2 (PMID 12481898)
- CDC42, HIF1A (PMID 22279137)
- IVL (PMID 10769631)
- PECAM1 (PMID 21682256)

Polyphenols results in increased expression of protein:
- BAX, CASP3 (PMID 30529121)
- HMOX1, NQO1 (PMID 30316844)
- CYP1A1 (PMID 17177569)
- TNFRSF10B (PMID 24021570)

Polyphenols results in increased activity of protein:
- CASP8, CASP9 (PMID 24021570)
- CASP3 (PMID 12481898)
- NR1I2 (PMID 21682256)

Polyphenols results in decreased activity of protein:
- CEL (PMID 16099206)
- CETP (PMID 16046716)

Polyphenols results in increased phosphorylation of protein:
- MAPK1, MAPK3 (PMID 31995279)

Polyphenols results in decreased phosphorylation of protein:
- MAPK8 (PMID 31995279)

Polyphenols affects the localization of protein:
- NFE2L2 (PMID 30316844)

Interactions in context:
- Polyphenols inhibits the reaction [ABCC2 protein affects the export of ochratoxin A] (PMID 15955639)
- Polyphenols metabolite inhibits the reaction [ABCC2 protein affects the export of ochratoxin A] (PMID 15955639)
- Polyphenols inhibits the reaction [Oxygen deficiency results in increased expression of ADM mRNA] (PMID 22279137)
- [Plant Extracts results in increased abundance of Polyphenols] inhibits the reaction [Ethanol results in increased expression of ALDH2 protein] (PMID 19778255)
- Polyphenols inhibits the reaction [Testosterone binds to and results in increased activity of AR protein] (PMID 29392883)
- BMAL1 protein affects the reaction [Polyphenols inhibits the reaction [Hydrogen Peroxide results in decreased expression of ATP5F1A mRNA]] (PMID 30316844)
- Polyphenols inhibits the reaction [Hydrogen Peroxide results in decreased expression of ATP5F1A mRNA] (PMID 30316844)
- [Polyphenols co-treated with Bleomycin] results in increased expression of BCL2 mRNA (PMID 26800624)
- Polyphenols results in increased cleavage of and results in increased activity of BID protein (PMID 24021570)
- BMAL1 protein affects the reaction [Polyphenols affects the localization of NFE2L2 protein] (PMID 30316844)
- BMAL1 protein affects the reaction [Polyphenols inhibits the reaction [Hydrogen Peroxide results in decreased expression of BNIP3 mRNA]] (PMID 30316844)
- BMAL1 protein affects the reaction [Polyphenols inhibits the reaction [Hydrogen Peroxide results in decreased expression of COX2 protein]] (PMID 30316844)
- BMAL1 protein affects the reaction [Polyphenols inhibits the reaction [Hydrogen Peroxide results in decreased expression of COX6C mRNA]] (PMID 30316844)
- BMAL1 protein affects the reaction [Polyphenols inhibits the reaction [Hydrogen Peroxide results in decreased expression of DNM1L mRNA]] (PMID 30316844)
- BMAL1 protein affects the reaction [Polyphenols inhibits the reaction [Hydrogen Peroxide results in decreased expression of FIS1 mRNA]] (PMID 30316844)
- BMAL1 protein affects the reaction [Polyphenols inhibits the reaction [Hydrogen Peroxide results in decreased expression of ND1 protein]] (PMID 30316844)
- BMAL1 protein affects the reaction [Polyphenols inhibits the reaction [Hydrogen Peroxide results in decreased expression of OPA1 mRNA]] (PMID 30316844)
- BMAL1 protein affects the reaction [Polyphenols inhibits the reaction [Hydrogen Peroxide results in decreased expression of PINK1 mRNA]] (PMID 30316844)
- BMAL1 protein affects the reaction [Polyphenols inhibits the reaction [Hydrogen Peroxide results in decreased expression of UQCRC2 protein]] (PMID 30316844)
- BMAL1 protein affects the reaction [Polyphenols inhibits the reaction [Hydrogen Peroxide results in decreased expression of UQCRFS1 mRNA]] (PMID 30316844)
- BMAL1 protein affects the reaction [Polyphenols results in increased expression of HMOX1 protein] (PMID 30316844)
- BMAL1 protein affects the reaction [Polyphenols results in increased expression of NQO1 protein] (PMID 30316844)
- Polyphenols affects the reaction [Hydrogen Peroxide affects the expression of BMAL1 mRNA] (PMID 30316844)
- Polyphenols affects the reaction [Hydrogen Peroxide affects the expression of BMAL1 protein] (PMID 30316844)
- Polyphenols inhibits the reaction [Hydrogen Peroxide results in decreased expression of BNIP3 mRNA] (PMID 30316844)
- [Polyphenols co-treated with Bleomycin] results in increased expression of CASP3 mRNA (PMID 26800624)
- [Polyphenols co-treated with Bleomycin] results in increased expression of CASP8 mRNA (PMID 26800624)
- [Polyphenols co-treated with Bleomycin] results in increased expression of CASP9 mRNA (PMID 26800624)
- [Polyphenols results in decreased expression of CDC42 protein] which results in increased expression of VHL protein (PMID 22279137)
- [[Polyphenols results in decreased expression of CDC42 protein] which results in increased expression of VHL protein] which results in increased degradation of HIF1A protein (PMID 22279137)
- Taurocholic Acid inhibits the reaction [Polyphenols results in decreased activity of CEL protein] (PMID 16099206)
- Polyphenols affects the reaction [Hydrogen Peroxide affects the expression of CLOCK mRNA] (PMID 30316844)
- Polyphenols affects the reaction [Hydrogen Peroxide affects the expression of CLOCK protein] (PMID 30316844)
- Polyphenols inhibits the reaction [Hydrogen Peroxide results in decreased expression of COX2 protein] (PMID 30316844)
- Polyphenols inhibits the reaction [Hydrogen Peroxide results in decreased expression of COX6C mRNA] (PMID 30316844)
- Polyphenols affects the reaction [Hydrogen Peroxide affects the expression of CRY1 mRNA] (PMID 30316844)
- Polyphenols affects the reaction [Hydrogen Peroxide affects the expression of CRY2 mRNA] (PMID 30316844)
- Polyphenols inhibits the reaction [Glucose results in increased expression of CXCL8 mRNA] (PMID 21682256)
- Polyphenols inhibits the reaction [Glucose results in increased expression of CXCL8 protein] (PMID 21682256)
- Polyphenols inhibits the reaction [Tetrachlorodibenzodioxin results in increased activity of CYP1A1 protein] (PMID 17177569)
- Polyphenols inhibits the reaction [Tetrachlorodibenzodioxin results in increased expression of CYP1A1 mRNA] (PMID 17177569)
- Polyphenols inhibits the reaction [Tetrachlorodibenzodioxin results in increased expression of CYP1A1 protein] (PMID 17177569)
- Polyphenols promotes the reaction [Glucose results in increased expression of CYP1A1 mRNA] (PMID 21682256)
- [Plant Extracts results in increased abundance of Polyphenols] inhibits the reaction [Ethanol results in increased expression of CYP2E1 protein] (PMID 19778255)
- Polyphenols inhibits the reaction [Hydrogen Peroxide results in decreased expression of DNM1L mRNA] (PMID 30316844)
- Polyphenols binds to and results in increased activity of ESR1 protein (PMID 29392883)
- Polyphenols inhibits the reaction [Estradiol results in increased activity of ESR1 protein] (PMID 30077407)
- Polyphenols inhibits the reaction [Hydrogen Peroxide results in decreased expression of FIS1 mRNA] (PMID 30316844)
- [Resveratrol co-treated with Polyphenols] results in increased expression of GSTP1 mRNA (PMID 21289251)
- [Polyphenols co-treated with Oxygen deficiency] promotes the reaction [VHL protein results in increased degradation of HIF1A protein] (PMID 22279137)
- [Polyphenols co-treated with Oxygen deficiency] results in decreased stability of HIF1A protein (PMID 22279137)
- Polyphenols inhibits the reaction [Oxygen deficiency results in increased expression of HIF1A protein] (PMID 22279137)
- [Polyphenols inhibits the reaction [Oxygen deficiency results in increased expression of HIF1A protein]] which results in decreased expression of VEGFA (PMID 22279137)
- NFE2L2 protein affects the reaction [Polyphenols results in increased expression of HMOX1 protein] (PMID 30316844)
- Polyphenols inhibits the reaction [Glucose results in increased expression of ICAM1 mRNA] (PMID 21682256)
- [Resveratrol co-treated with Polyphenols] inhibits the reaction [[Dietary Fats co-treated with Dietary Carbohydrates] results in increased expression of IL1B mRNA] (PMID 21289251)
- [Polyphenols co-treated with Antioxidants co-treated with Eicosapentaenoic Acid co-treated with Docosahexaenoic Acids co-treated with Medroxyprogesterone Acetate co-treated with Celecoxib] results in decreased expression of IL6 (PMID 16702388)
- Polyphenols inhibits the reaction [Glucose results in increased expression of IL6 mRNA] (PMID 21682256)
- Polyphenols inhibits the reaction [Glucose results in increased expression of IL6 protein] (PMID 21682256)
- [Resveratrol co-treated with Polyphenols] inhibits the reaction [[Dietary Fats co-treated with Dietary Carbohydrates] results in increased expression of KEAP1 protein] (PMID 21289251)
- Polyphenols inhibits the reaction [Glucose results in increased expression of MIR146A mRNA] (PMID 21682256)
- 2-(2-amino-3-methoxyphenyl)-4H-1-benzopyran-4-one inhibits the reaction [Polyphenols results in decreased activity of MMP2 protein] (PMID 31995279)
- Polyphenols results in decreased expression of and results in decreased activity of MMP2 protein (PMID 31995279)
- 2-(2-amino-3-methoxyphenyl)-4H-1-benzopyran-4-one inhibits the reaction [Polyphenols results in decreased activity of MMP9 protein] (PMID 31995279)
- Polyphenols results in decreased expression of and results in decreased activity of MMP9 protein (PMID 31995279)
- [Resveratrol co-treated with Polyphenols] inhibits the reaction [[Dietary Fats co-treated with Dietary Carbohydrates] results in increased expression of NCF1 protein] (PMID 21289251)
- Polyphenols inhibits the reaction [Hydrogen Peroxide results in decreased expression of ND1 protein] (PMID 30316844)
- NFE2L2 protein affects the reaction [Polyphenols results in increased expression of NQO1 protein] (PMID 30316844)
- [Resveratrol co-treated with Polyphenols] inhibits the reaction [[Dietary Fats co-treated with Dietary Carbohydrates] results in decreased activity of NFE2L2 protein] (PMID 21289251)
- Polyphenols inhibits the reaction [Glucose results in increased expression of NFKB1 mRNA] (PMID 21682256)
- [Resveratrol co-treated with Polyphenols] results in increased expression of NQO1 mRNA (PMID 21289251)
- [Resveratrol co-treated with Polyphenols] results in increased expression of NQO1 protein (PMID 21289251)
- Polyphenols inhibits the reaction [Glucose results in decreased activity of NR1I2 protein] (PMID 21682256)
- Polyphenols inhibits the reaction [Hydrogen Peroxide results in decreased expression of OPA1 mRNA] (PMID 30316844)
- Polyphenols affects the reaction [Hydrogen Peroxide affects the expression of PER1 mRNA] (PMID 30316844)
- Polyphenols affects the reaction [Hydrogen Peroxide affects the expression of PER2 mRNA] (PMID 30316844)
- Polyphenols inhibits the reaction [Hydrogen Peroxide results in decreased expression of PINK1 mRNA] (PMID 30316844)
- Polyphenols inhibits the reaction [Glucose results in increased phosphorylation of RELA protein] (PMID 21682256)
- Polyphenols inhibits the reaction [Glucose results in increased expression of SELE mRNA] (PMID 21682256)
- Polyphenols affects the reaction [Hydrogen Peroxide affects the expression of SIRT1 protein] (PMID 30316844)
- Polyphenols inhibits the reaction [SLC22A2 protein results in increased uptake of 4-(4-dimethylaminostyryl)-1-methylpyridinium] (PMID 21599003)
- Polyphenols inhibits the reaction [Oxygen deficiency results in increased expression of SLC2A1 mRNA] (PMID 22279137)
- [Resveratrol co-treated with Polyphenols] inhibits the reaction [[Dietary Fats co-treated with Dietary Carbohydrates] results in increased expression of SOCS3 protein] (PMID 21289251)
- [Polyphenols co-treated with Antioxidants co-treated with Eicosapentaenoic Acid co-treated with Docosahexaenoic Acids co-treated with Medroxyprogesterone Acetate co-treated with Celecoxib] results in decreased expression of TNF (PMID 16702388)
- Bleomycin promotes the reaction [Polyphenols results in increased expression of TP53 mRNA] (PMID 26800624)
- Polyphenols promotes the reaction [Bleomycin results in increased expression of TP53 mRNA] (PMID 26800624)
- Polyphenols inhibits the reaction [Hydrogen Peroxide results in decreased expression of UQCRC2 protein] (PMID 30316844)
- Polyphenols inhibits the reaction [Hydrogen Peroxide results in decreased expression of UQCRFS1 mRNA] (PMID 30316844)
- Polyphenols inhibits the reaction [Glucose results in increased expression of VCAM1 mRNA] (PMID 21682256)
- Polyphenols inhibits the reaction [Oxygen deficiency results in increased expression of VEGFA mRNA] (PMID 22279137)
- Polyphenols inhibits the reaction [Oxygen deficiency results in increased expression of VEGFA protein] (PMID 22279137)
- Polyphenols inhibits the reaction [Oxygen deficiency results in decreased expression of VHL protein] (PMID 22279137)

Effects on cell and tissue processes:
- Bleomycin promotes the reaction [Polyphenols results in increased apoptotic process], in Cervix Uteri, Cell Line, Tumor (PMID 26800624)
- CASP3 protein affects the reaction [Polyphenols results in increased apoptotic process], in U937 Cells (PMID 24021570)
- CASP8 protein affects the reaction [Polyphenols results in increased apoptotic process], in U937 Cells (PMID 24021570)
- CASP9 protein affects the reaction [Polyphenols results in increased apoptotic process], in U937 Cells (PMID 24021570)
- Polyphenols inhibits the reaction [Hydrogen Peroxide results in increased apoptotic process], in Hep G2 Cells (PMID 30316844)
- Polyphenols promotes the reaction [Bleomycin results in increased apoptotic process], in Cervix Uteri, Cell Line, Tumor (PMID 26800624)
- [Polyphenols results in decreased expression of BIRC2 protein] which results in increased apoptotic process, in Cell Line, Tumor (PMID 24021570)
- Polyphenols results in increased apoptotic process, in Mammary Glands, Human, Cell Line, Tumor (PMID 16038899)
- Polyphenols results in increased apoptotic process, in Cervix Uteri, Cell Line, Tumor (PMID 26800624)
- Polyphenols results in increased apoptotic process, in HeLa Cells (PMID 30529121)
- Polyphenols inhibits the reaction [Hydrogen Peroxide results in decreased ATP biosynthetic process], in Hep G2 Cells (PMID 30316844)
- 2-(2-amino-3-methoxyphenyl)-4H-1-benzopyran-4-one inhibits the reaction [Polyphenols results in decreased cell chemotaxis], in Tongue, Cell Line, Tumor (PMID 31995279)
- Polyphenols results in decreased cell chemotaxis, in Tongue, Cell Line, Tumor (PMID 31995279)
- Polyphenols results in decreased cell chemotaxis, in Gingiva, Cell Line, Tumor (PMID 31995279)
- Polyphenols inhibits the reaction [Hydrogen Peroxide results in decreased cell growth], in Hep G2 Cells (PMID 30316844)
- Polyphenols results in decreased cell population proliferation, in HeLa Cells (PMID 30529121)
- Polyphenols results in decreased cell population proliferation, in HCT116 Cells (PMID 30529121)
- [Plant Extracts results in increased abundance of Polyphenols] inhibits the reaction [Ethanol results in decreased cellular metabolic process], in Liver, Cell Line (PMID 19778255)
- Polyphenols inhibits the reaction [Hydrogen Peroxide affects cellular response to oxidative stress], in Hep G2 Cells (PMID 30316844)
- BMAL1 protein affects the reaction [Polyphenols inhibits the reaction [Hydrogen Peroxide results in decreased cytochrome-c oxidase activity]], in Hep G2 Cells, Mitochondria (PMID 30316844)
- Polyphenols inhibits the reaction [Hydrogen Peroxide results in decreased cytochrome-c oxidase activity], in Hep G2 Cells, Mitochondria (PMID 30316844)
- Polyphenols affects excretion, in Urine (PMID 12805248)
- [Polyphenols affects excretion] which results in increased abundance of kaempferol, in Urine (PMID 12805248)
- [Polyphenols affects excretion] which results in increased abundance of Quercetin, in Urine (PMID 12805248)
- Polyphenols results in increased extrinsic apoptotic signaling pathway via death domain receptors, in U937 Cells (PMID 24021570)
- Polyphenols results in increased extrinsic apoptotic signaling pathway via death domain receptors, in K562 Cells (PMID 24021570)
- Polyphenols results in increased intrinsic apoptotic signaling pathway, in U937 Cells (PMID 24021570)
- Polyphenols results in increased intrinsic apoptotic signaling pathway, in K562 Cells (PMID 24021570)
- Polyphenols affects negative regulation of cell migration involved in sprouting angiogenesis, in Endothelial Cells, Cell Line (PMID 22279137)
- Polyphenols affects negative regulation of cellular response to hypoxia, in Endothelial Cells, Cell Line (PMID 22279137)
- Polyphenols affects negative regulation of endothelial cell migration, in Endothelial Cells, Cell Line (PMID 22279137)
- Polyphenols affects negative regulation of hypoxia-inducible factor-1alpha signaling pathway, in Endothelial Cells, Cell Line (PMID 22279137)
- Polyphenols results in increased negative regulation of mitotic cell cycle, in HeLa Cells (PMID 30529121)
- Polyphenols deficiency results in decreased positive regulation of superoxide dismutase activity, in Erythrocytes (PMID 12805248)
- Polyphenols results in increased positive regulation of superoxide dismutase activity, in Erythrocytes (PMID 12805248)
- Polyphenols results in decreased protein kinase B signaling, in U937 Cells (PMID 24021570)
- Bleomycin inhibits the reaction [Polyphenols results in decreased reactive oxygen species biosynthetic process], in Cervix Uteri, Cell Line, Tumor (PMID 26800624)
- BMAL1 protein affects the reaction [Polyphenols inhibits the reaction [Hydrogen Peroxide results in increased reactive oxygen species biosynthetic process]], in Hep G2 Cells (PMID 30316844)
- Polyphenols inhibits the reaction [Bleomycin results in increased reactive oxygen species biosynthetic process], in Cervix Uteri, Cell Line, Tumor (PMID 26800624)
- Polyphenols inhibits the reaction [Hydrogen Peroxide results in increased reactive oxygen species biosynthetic process], in Hep G2 Cells (PMID 30316844)
- Polyphenols results in decreased reactive oxygen species biosynthetic process, in Cervix Uteri, Cell Line, Tumor (PMID 26800624)
- Polyphenols results in increased reactive oxygen species biosynthetic process, in HeLa Cells (PMID 30529121)
- BMAL1 protein affects the reaction [Polyphenols inhibits the reaction [Hydrogen Peroxide affects regulation of mitochondrial membrane potential]], in Hep G2 Cells (PMID 30316844)
- Polyphenols inhibits the reaction [Hydrogen Peroxide affects regulation of mitochondrial membrane potential], in Hep G2 Cells (PMID 30316844)
- Polyphenols deficiency results in decreased vitamin A metabolic process, in Plasma (PMID 12805248)
- [Polyphenols deficiency results in decreased vitamin A metabolic process] which results in decreased abundance of beta Carotene, in Plasma (PMID 12805248)
- Polyphenols deficiency results in decreased vitamin E metabolic process, in Plasma (PMID 12805248)
- [Polyphenols deficiency results in decreased vitamin E metabolic process] which results in decreased abundance of alpha-Tocopherol, in Plasma (PMID 12805248)
- Polyphenols results in decreased wound healing, spreading of cells, in Tongue, Cell Line, Tumor (PMID 31995279)
- Polyphenols results in decreased wound healing, spreading of cells, in Gingiva, Cell Line, Tumor (PMID 31995279)
